Relations of Homo sapiens PC in Recon X, through Pathway Commons
The pairs below are inferred automatically from reactions and complexes. Any citations are for those, not for the pair itself.

PC catalyses a step that follows the step catalysed by AGXT2 [PMID 2158891, 4826475, 6548474, 9038835, 9585002, 9783918 and 8 more]; ALDH4A1 [PMID 454616, 2088925, 6548474, 15663181]; CA5A [PMID 6548474, 10677517]; CA5B [PMID 6548474, 10677517]; ETNPPL [PMID 6548474, 9038835, 9783918, 15240345]; LDHA [PMID 6548474, 9927705, 15987839]; MCCC1 [PMID 4826475, 6548474, 7059658, 9585002, 10229653, 11181649 and 6 more]; MCCC2 [PMID 4826475, 6548474, 7059658, 9585002, 10229653, 11181649 and 6 more]; ME1 [PMID 1993674, 6548474]; ME2 [PMID 1993674, 4826475, 6548474, 7757881, 9585002, 10229653 and 11 more]; ME3 [PMID 1993674, 4826475, 6548474, 7818469, 9585002, 10229653 and 10 more].
PC catalyses a step that precedes the step catalysed by CS [PMID 106132, 4826475, 6548474, 6824331, 9585002, 9597748 and 13 more]; GOT2 [PMID 4052435, 4826475, 6548474, 6930651, 9585002, 10229653 and 10 more]; MDH2 [PMID 6548474, 9933076, 15565635]; PCK2 [PMID 4826475, 6548474, 8645161, 9585002, 9657976, 10229653 and 5 more].
PC controls consumption of hydrogencarbonate [PMID 4826475, 6548474, 9585002, 9597748, 10229653, 12437512 and 4 more]; pyruvate [PMID 4826475, 6548474, 9585002, 9597748, 10229653, 12437512 and 4 more].
PC controls production of Oxaloacetate [PMID 6548474].